MNXR205912: reaction in the MetaNetX namespace

Reaction: 1-Docosatetraenoylglycerophosphocholine (Delta 7, 10, 13, 16), Sn1-Lpc (22:4) (MNXM1560710) + cholesterol ester (MNXM1564118) = Phosphatidylcholine (MNXM1564056) + cholesterol (MNXM726122)
Not balanced or not checked.
Compounds:
- 1-Docosatetraenoylglycerophosphocholine (Delta 7, 10, 13, 16), Sn1-Lpc (22:4) (MNXM1560710; vmhM:pcholn224_hs), C30H55NO7P, charge 1, SMILES CCCCCC=CCC=CCC=CCC=CCCCCCC(=O)OCC(O)COP(=O)(O)OCC[N+](C)(C)C
- cholesterol ester (MNXM1564118; vmhM:xolest2_hs), C28H45O2*, charge 0, SMILES [*]C(=O)O[C@H]1CC[C@@]2(C)C(=CC[C@H]3[C@@H]4CC[C@H]([C@H](C)CCCC(C)C)[C@@]4(C)CC[C@@H]32)C1
- Phosphatidylcholine (MNXM1564056; vmhM:pchol_hs), C10H18NO8P*2, charge 0, SMILES [*]C(=O)OCC(COP(=O)([O-])OCC[N+](C)(C)C)OC([*])=O
- cholesterol (MNXM726122; chebi:16113), C27H46O, charge 0, SMILES CC(C)CCC[C@@H](C)[C@H]1CC[C@H]2[C@@H]3CC=C4C[C@@H](O)CC[C@]4(C)[C@H]3CC[C@]12C

The same reaction in each source database:
- VMH LCAT36e: cholesterol + Phosphatidylcholine => cholesterol ester + 1-Docosatetraenoylglycerophosphocholine (Delta 7, 10, 13, 16), Sn1-Lpc (22:4)
